Organism: Homo sapiens

Regulation collected from pathway and interaction resources:
AR (Androgen receptor) regulates transcription of [this gene product] [HTRIdb; PMID 20610535]

Target: KBTBD11
Identifier: O94819
Protein name: Kelch repeat and BTB domain-containing protein 11